Data on one enzyme class from the literature (BRENDA) (part 7 of 9)
Reaction: TSAVLQ-/-SGFRK-NH2 and SGVTFQ-/-!GKFKK the two peptides corresponding to the two self-cleavage sites of the SARS 3C-like proteinase are the two most reactive peptide substrates. The enzyme exhibits a strong preference for substrates containing Gln at P1 position and Leu at P2 position.
Organic solvents in Severe acute respiratory syndrome-related coronavirus: guanidine-HCl (dimeric enzyme dissociates at guanidinium chloride concentration of less than 0.4 M, at which the enzymatic activity loss showes close correlation with the subunit dissociation. Further increase in guanidinium chloride induces a reversible biphasic unfolding of the enzyme. The unfolding of the C-terminal domain-truncated enzyme follows a monophasic unfolding curve. Unfolding curves of mutants of the full-length protease W31 and W207/W218 are monophasic but correspond to the first and second phases of the protease, respectively. The unfolding intermediate of the protease represents a folded C-terminal domain but an unfolded N-terminal domain, which is enzymatically inactive due to loss of regulatory properties) [Chang 2007]; the enzyme activity is unaffected by Brij-35, Triton X-100 and Tween 20 or SDS [Okamoto 2010]
Crystal structure in Severe acute respiratory syndrome-related coronavirus: crystals grown in hanging-drop vapour-diffusion method [Xu 2005]; X-ray, resolution of 2.0 A for tetragonal crystals, 2.14 A for monoclinic crystals and 2.8 A for orthorhombic crystals, pH-dependent change of structure [Tan 2005]; 1.8 A X-ray crystal structure of 3Clpro bound to an irreversible inhibitor, an alpha,beta-epoxyketone [Goetz 2007]; sitting drop diffusion method, crystallization of SARS 3CLpro-inhibitor complexes [Yang 2006]; hanging-drop vapor-diffusion method. Crystal structure of the enzyme at a resolution of 1.82 A, in space group P21 at pH 6.0. Two crystal structures of Mpro having an additional Ala at the N terminus of each protomer (M+A(-1)pro), both at a resolution of 2.00 A, in space group P43212: one unbound and one bound by a substrate-like aza-peptide epoxide [Lee 2007]; SARS 3CLpro bound to two phthalhydrazide-charged peptidyl inhibitors, acetyl-valyl-(O-benzyloxy)threonyl-leucyl-ketomethyl(cycloglutamine)-phthalhydrazide and acetyl-leucylalanyl-alanyl-ketomethyl(cycloglutamine)-phthalhydrazide. The inhibitors are covalently attached to SARS 3CLpro in crystals [Yin 2007]; enzyme-inhibitor complex, hanging-drop method [Bacha 2008]; complexed with inhibitors TG-0204998 and TG-0205486, sitting drop vapor diffusion method, using 3-6% (w/v) PEG 6000, 4-6% (v/v) DMSO or methyl-2,4-pentanediol, 1 mM dithiothreitol, 0.1 M MES, pH 6.5 [Lee 2009]; crystal structures of 3Cpro from CVB3 and 3CLpro from CoV-229E and SARS-CoV in complex with inhibitors are solved [Lee 2009]; monomeric crystal structure of the SARS-CoV 3CLpro mutant R298A at a resolution of 1.75 A, hanging drop method [Shi 2008]; structures of monomeric and dimeric forms of the C-terminal domain of Mpro (Mpro-C). Mpro-C monomer maintains the same fold as that in the crystal structure of Mpro. On the other hand, the Mpro-C dimer has a novel structure characterized by 3D domain-swapping, which provides the structural basis for the dimer stability [Zhong 2009]; SARS-CoV Mpro in complex with Cm-FF-H, Ac-ESTLQ-H, Ac-DSFDQ-H, Ac-NSTSQ-H, Ac-NSFSQ-H, or Ac-ESTLQ-H, sitting drop vapor diffusion method, using 8% (w/v) PEG 6000, 0.1 M MES (pH 6.0), 3% (v/v) 2-methyl-2,4-pentanediol, and 3% (v/v) DMSO, at 20°C [Zhu 2011]; mutant enzyme N28A, hanging drop vapor diffusion method, using 1.0 M sodium malonate (pH 7.0), and 5-6% (v/v) isopropanol [Barrila 2010]; mutant enzyme R188I alone or in complex with several inhibitors, sitting drop vapor diffusion method, using 9-11% (w/v) of PEG 20000, 100 mM MES, pH 6.0, and 5 mM dithiothreitol [Akaji 2011]
Crystal structure in Severe acute respiratory syndrome-related coronavirus: purified recombinant mutant enzyme R298A with bound substrate, sitting drop vapour diffusion method, mixing of 15 mg/ml protein with substrate TSAVLQ-4-nitroanilide and reservoir solution containing 0.1 M Tris, pH 8.0, 30% w/v PEG 300, 5% w/v PEG 1000, 22°C, 3 days, X-ray diffraction structure determination and analysis at 2.09 A resolution, molecular replacement method [Wu 2013]; SARS-CoV 3CLpro bound with an inhibitor ML300 analogue, X-ray structure determination and analysis [Turlington 2013]; crystals of the enzyme in a complex with the inhibitor (S)-2-(([(3S,4aR,8aS)-2-(4-bromobenzoyl)decahydroisoquinolin-3-yl]methyl)amino)-3-(1H-imidazol-4-yl)-propanal are obtained by co-crystallization using sitting-drop vapor diffusion at 4°C and mixing an equal volume of protein-inhibitor complex [Shimamoto 2015]; in complex with inhibitors (2S)-2-([[(3S,4aR,8aS)-2-(biphenyl-4-ylcarbonyl)decahydroisoquinolin-3-yl]methyl]amino)-3-(1H-imidazol-5-yl)propanal, (2S)-2-([[(3S,4aR,8aS)-2-(4-bromobenzoyl)decahydroisoquinolin-3-yl]methyl]amino)-3-(1H-imidazol-5-yl)propanal [Shimamoto 2015]; in complex with inhibitors (S)-2-[([(3S,4aR,8aS)-2-[3-(phenylamino)-propan-1-carbonyl]decahydroisoquinolin-3-yl]methyl)amino]-3-(1H-imidazol-4-yl)-propanal and (S)-2-[([(3R,4aS,8aR)-2-[3-(phenylamino)-propan-1-carbonyl]decahydroisoquinolin-3-yl]methyl)amino]-3-(1H-imidazol-4-yl)-propanal [Teruya 2016]; crystal structure of 3CLpro with the C-terminal prosequence and the catalytic-site C145A mutation. Residue Phe at the P3' position [Phe(P3')] is accommodated in the S3' pocket [Muramatsu 2016]
Cloning in Severe acute respiratory syndrome-related coronavirus: fused to maltose-binding protein and expressed in E. coli BL21 [Xu 2005]; expressed in E. coli BL21 [Graziano 2006a]; His-tagged SARS-CoV 3CL protease expressed in Escherichia coli [Hamill 2006]; wild-type and mutant glutathione S-transferase-fusion constructs are transformed into Escherichia coli BL21 cell strain for overexpression [Shi 2006]; expression in Escherichia coli [Yin 2007, Fan 2004]; wild-type enzyme and C-terminally truncated proteases, expression in Escherichia coli [Lin 2008]; high level of expression of of proteolysis-resistant mutant R188I in Escherichia coli [Akaji 2008]; expressed in Escherichia coli BL21 cells [Lee 2009]; R298A protease is expressed in Escherichia coli strain BL21(DE3) [Shi 2008]; E166A mutant protein expressed in Escherichia coli BL21(DE3) [Cheng 2010]; expressed in Escherichia coli [Luo 2009, Kuo 2009b]; wild type and His-tagged T25G mutant are expressed in Escherichia coli cells [Kuo 2009b]; His-tagged artificial polyprotein (cyan fluorescent protein-SARS-CoV 3CLpro-yellow fluorescent protein) expressed in Escherichia coli [Li 2010]; expressed in Escherichia coli BL21 Star(DE3) cells [Barrila 2010]; expressed in Escherichia coli Rosetta (DE3) cells [Okamoto 2010]; recombinant expression of His-tagged mutant R298A enzyme in Escherichia coli strain BL21(DE3) from pET-28a(+) vector [Wu 2013]; the catalytic domain of 3CLpro is synthesised chemically and cloned into a bacteriophage T7-based expression vector, pBT7. The plasmid DNA is transformed into Escherichia coli BL21 (DE3) for protein expression [Jo 2020]
Purification in Severe acute respiratory syndrome-related coronavirus: fused to maltose-binding protein, removing the maltose-binding protein by cleavage with factor Xa, purification by Phenyl Sepharose column chromatography [Xu 2005]; strong cation column chromatography connected in series to a strong anion column chromatography [Graziano 2006a]; recombinant His-tagged SARS-CoV 3CL protease [Hamill 2006]; wild-type enzyme and C-terminally truncated proteases [Lin 2008]; purification of proteolysis-resistant mutant R188I of the SARS 3CL protease [Akaji 2008]; recombinant enzyme [Bacha 2008]; glutathione S-transferase column chromatography and HiTrap 26/10 QFF column chroamtography [Lee 2009]; commercial preparation [Ryu 2010]; E166A mutant protein: immobilized metal ion affinity chromatography (Ni2+) [Cheng 2010]; ammonium sulfate precipitation and anion-exchange column chromatography [Luo 2009]; ammonium sulfate precipitation, anion-exchange chromatography [Luo 2009]; immobilized metal ion affinity chromatography (Ni2+) [Kuo 2009b]; Ni-NTA column chromatography [Kuo 2009b]; nickel affinity column chromatography and Q-Sepharose column chromatography, and Superdex 75 gel filtration [Barrila 2010]; Resource-Q column chromatography, gel filtration [Okamoto 2010]; recombinant His-tagged mutant R298A enzyme from Escherichia coli strain BL21(DE3) by nickel affinity chromatography, followed by gel filtration and ultrafiltration [Wu 2013]
Renaturation in Severe acute respiratory syndrome-related coronavirus: reversible unfolding of SARS-CoV main protease in guanidine-HCl. In the presence of 6 M of guanidine-HCl, the enzyme is completely unfolded in 10 min. The unfolding is completely reversible. A 10fold dilution induces refolding of the enzyme to a yield of 92-95% [Chang 2007]
Application in Severe acute respiratory syndrome-related coronavirus: analysis (developing a novel red-shifted fluorescence-based assay for 3CLpro and its application for identifying small-molecule anti-SARS agents from marine organisms) [Hamill 2006]; medicine (this enzyme is a target for the design of potential anti-SARS drugs) [Zhang 2008]; medicine (SARS-3CLpro is a viral cysteine protease critical to the life cycle of the pathogen and hence a therapeutic target of importance) [Mukherjee 2008]; drug development (the enzyme is an attractive target for the development of anti-SARS drugs) [Wu 2013]; drug development (coronavirus main protease (M(pro)) represents an attractive drug target for antiviral therapy of coronavirus infections, including severe acute respiratory syndrome (SARS)) [Paasche 2014]
Ki (mM) in Severe acute respiratory syndrome-related coronavirus: 6e-18 promazine in silico binding studies [Zhang 2004]; 8.7e-17 lopinavir in silico binding studies [Zhang 2004]; 2.1e-16 N-[3-[(E)-(tert-butoxyimino)methyl]-4-chlorophenyl]-2-methylfuran-3-carboxamide in silico binding studies [Zhang 2004]; 0.000073 benzyl [(7S,8R,9R,10S)-8,9-dihydroxy-7,10-bis(1H-indol-3-ylmethyl)-1,16-dimethyl-4,13-bis(1-methylethyl)-2,5,12,15,18-pentaoxo-20-phenyl-19-oxa-3,6,11,14,17-pentaazaicos-1-yl]carbamate [Shao 2007]; 0.00034 2,5-bis[[(benzyloxy)carbonyl]amino]-1,2,5,6-tetradeoxy-1,6-di-1H-indol-3-yl-L-iditol [Shao 2007]
IC50 (mM) in Severe acute respiratory syndrome-related coronavirus: 0.000065 in 10 mM Tris-HCl buffer, pH 7.5, containing 7 mM dithiothreitol, at 37°C Severe acute respiratory syndrome-related coronavirus N-acetyl-Ser-Ala-Val-Cha-His 0.00027 in 10 mM Tris-HCl buffer, pH 7.5, containing 7 mM dithiothreitol, at 37°C Severe acute respiratory syndrome-related coronavirus N-acetyl-Ala-Val-Cha-His 0.00034 in 10 mM Tris-HCl buffer, pH 7.5, containing 7 mM dithiothreitol, at 37°C Severe acute respiratory syndrome-related coronavirus N-acetyl-Ser-Val-Cha-His 0.00039 in 10 mM Tris-HCl buffer, pH 7.5, containing 7 mM dithiothreitol, at 37°C Severe acute respiratory syndrome-related coronavirus N-acetyl-Ser-Ala-Val-Phe-His 0.00098 in 10 mM Tris-HCl buffer, pH 7.5, containing 7 mM dithiothreitol, at 37°C Severe acute respiratory syndrome-related coronavirus N-acetyl-Thr-Val-Cha-His 0.0057 in 10 mM Tris-HCl buffer, pH 7.5, containing 7 mM dithiothreitol, at 37°C Severe acute respiratory syndrome-related coronavirus N-acetyl-Ser-Ala-Val-Leu-His 0.01 in 10 mM Tris-HCl buffer, pH 7.5, containing 7 mM dithiothreitol, at 37°C Severe acute respiratory syndrome-related coronavirus N-acetyl-Asn-Val-Cha-His 0.037 in 10 mM Tris-HCl buffer, pH 7.5, containing 7 mM dithiothreitol, at 37°C Severe acute respiratory syndrome-related coronavirus N-acetyl-Ser-Ala-Val-Leu-NHCH-(CH2CH2CON(CH3)2)-CHO 0.048 in 10 mM Tris-HCl buffer, pH 7.5, containing 7 mM dithiothreitol, at 37°C Severe acute respiratory syndrome-related coronavirus N-(4-methyl-2-[2-[(2S)-1-oxo-3-(thiophen-2-yl)propan-2-yl]hydrazinyl]pentanoyl)valyl-N-(1-hydroxy-3,4-dioxopentan-2-yl)alaninamide 0.062 in 10 mM Tris-HCl buffer, pH 7.5, containing 7 mM dithiothreitol, at 37°C Severe acute respiratory syndrome-related coronavirus N-(2-[2-[(2S)-1-cyclohexyl-3-oxopropan-2-yl]hydrazinyl]-4-methylpentanoyl)valyl-N-(1-hydroxy-3,4-dioxopentan-2-yl)alaninamide 0.33 in 10 mM Tris-HCl buffer, pH 7.5, containing 7 mM dithiothreitol, at 37°C Severe acute respiratory syndrome-related coronavirus N-acetyl-Ser-Ala-Val-Leu-NHCH(CH2CH2CON(CH3)2)-CH=CHCOOEt 2 IC50 about 2 mM, in 10 mM Tris-HCl buffer, pH 7.5, containing 7 mM dithiothreitol, at 37°C Severe acute respiratory syndrome-related coronavirus N-(4-methyl-2-[2-[(2S)-1-oxo-3-phenylpropan-2-yl]hydrazinyl]pentanoyl)valyl-N-(1-hydroxy-3,4-dioxopentan-2-yl)alaninamide 3 IC50 about 3 mM, in 10 mM Tris-HCl buffer, pH 7.5, containing 7 mM dithiothreitol, at 37°C Severe acute respiratory syndrome-related coronavirus N-(2-[2-[(2S)-3,3-dimethyl-1-oxobutan-2-yl]hydrazinyl]-4-methylpentanoyl)valyl-N-(1-hydroxy-3,4-dioxopentan-2-yl)alaninamide [Akaji 2011]

Enzyme: EC 3.4.22.69: SARS coronavirus main proteinase.
Names used in Severe acute respiratory syndrome-related coronavirus: SARS CoV main proteinase [Xu 2005, Zhang 2004, Tan 2005, Graziano 2006b]; SARS coronavirus main proteinase [Graziano 2006b, Phakthanakanok 2009]; 3cLpro [Solowiej 2008, Ghosh 2007, Wu 2006, Liang 2006, Zhang 2008, Lee 2009, Kuo 2009b, Okamoto 2010, Nguyen 2011, Ahn 2010, Chuck 2010, Wu 2013, Muramatsu 2013, Teruya 2016, Morse 2020, Zhang 2020]; SARS-coronavirus 3CL protease [Hamill 2006]; 3C-like protease [Chen 2006a, Liang 2006, Lee 2009, Kuo 2009b, Nguyen 2011, Ahn 2010, Chuck 2010, Muramatsu 2013]; SARS-CoV 3CLpro enzyme [Ghosh 2007]; SARS main protease [Chang 2007, Zheng 2007]; 3CL protease [Shao 2007, Luo 2009, Ahn 2010, Akaji 2011]; SARS 3C-like proteinase [Lai 2006, Chen 2006b, Fan 2004]; SARS 3C-like protease [Shi 2006]; SARS coronavirus 3CL protease [Yang 2006]; SARS-CoV main protease [Lu 2006, Lin 2008, Zhong 2009, Paasche 2014]; SARS-CoV Mpro [Lu 2006, Zhong 2008, Zhu 2011]; severe acute respiratory syndrome coronavirus main protease [Lu 2006, Wu 2013]; SARS-CoV 3CL protease [Wen 2007, Shao 2008, Regnier 2009, Ramajayam 2010, Thanigaimalai 2013a, Thanigaimalai 2013b, Jo 2020]; SARS coronavirus main peptidase [Lee 2007]; SARS-CoV 3C-like peptidase [Yin 2007]; SARS coronavirus main protease [Zheng 2007, Zhu 2011, Wu 2013]; SARS Mpro [Zheng 2007]; SARS-3CLpro [Mukherjee 2008, Li 2010]; SARS 3CL protease [Akaji 2008, Akaji 2011, Muramatsu 2013]; SARS-CoV 3CLpro [Ghosh 2008, Kuo 2009a, Lee 2009, Regnier 2009, Ryu 2010, Turlington 2013, Thanigaimalai 2013b, Muramatsu 2013]; SARS CoVMpro [Phakthanakanok 2009]; severe acute respiratory syndrome coronavirus main proteinase [Phakthanakanok 2009]; severe acute respiratory syndrome coronavirus 3C-like protease [Shi 2008, Chu 2006, Muramatsu 2013]; SARS-coronavirus main protease [Cheng 2010]; SARS coronavirus 3C-like protease [Luo 2009]; SARS-3CL protease [Luo 2009]; SARS 3CLpro [Kuo 2009b, Barrila 2010, Ohnishi 2019, Yoshizawa 2020]; SARS coronavirus 3C-like proteinase [Li 2010]; coronavirus main protease [Barrila 2010, Paasche 2014]; SARS-CoV 3CL peptidase [Okamoto 2010]; chymotrypsin-like protease [Akaji 2011]; SARS coronavirus Mpro [Wu 2013]; SARSCoV main protease [Wu 2013]; SARSCoV Mpro [Wu 2013]; severe acute respiratory syndrome coronavirus Mpro [Wu 2013]; coronavirus M(pro) [Paasche 2014]; severe acute respiratory syndrome coronavirus 3CLpro [Turlington 2013]; SARS-CoV 3CLpro protease [Thanigaimalai 2013b]; main protease [Muramatsu 2013]
Names used in Severe acute respiratory syndrome-related coronavirus: Mpro [Muramatsu 2013, Zhang 2020]; protease Mpro [Krichel 2020]; coronavirus 3C-like protease [Shimamoto 2015, Lim 2019]; 3C-like peptidase [Morse 2020]; SARS-CoV nsp5-pp1a/pp1ab 3CL protease [Jo 2020]

References:
[Xu 2005] Xu, T.; Ooi, A.; Lee, H.C.; Wilmouth, R.; Liu, D.X.; Lescar, J. Structure of the SARS coronavirus main proteinase as an active C2 crystallographic dimer (2005), Acta Crystallogr. Sect. F, 61, 964-966.
[Zhang 2004] Zhang, X.W.; Yap, Y.L. Old drugs as lead compounds for a new disease? Binding analysis of SARS coronavirus main proteinase with HIV, psychotic and parasite drugs (2004), Bioorg. Med. Chem., 12, 2517-2521.
[Graziano 2006a] Graziano, V.; McGrath, W.J.; DeGruccio, A.M.; Dunn, J.J.; Mangel, W.F. Enzymatic activity of the SARS coronavirus main proteinase dimer (2006), FEBS Lett., 580, 2577-2583.
[Tan 2005] Tan, J.; Verschueren, K.H.; Anand, K.; Shen, J.; Yang, M.; Xu, Y.; Rao, Z.; Bigalke, J.; Heisen, B.; Mesters, J.R.; Chen, K.; Shen, X.; Jiang, H.; Hilgenfeld, R. pH-dependent conformational flexibility of the SARS-CoV main proteinase (M(pro)) dimer: molecular dynamics simulations and multiple X-ray structure analyses (2005), J. Mol. Biol., 354, 25-40.
[Graziano 2006b] Graziano, V.; McGrath, W.J.; Yang, L.; Mangel, W.F. SARS CoV main proteinase: The monomer-dimer equilibrium dissociation constant (2006), Biochemistry, 45, 14632-14641.
[Goetz 2007] Goetz, D.H.; Choe, Y.; Hansell, E.; Chen, Y.T.; McDowell, M.; Jonsson, C.B.; Roush, B.C.; McKerrow, J.; Craik, C.S. Substrate specificity profiling and identification of a new class of inhibitor for the major protease of the SARS coronavirus (2007), Biochemistry, 46, 8744-8752.
[Solowiej 2008] Solowiej, J.; Thomson, J.A.; Ryan, K.; Luo, C.; He, M.; Lou, J.; Murray, B.W. Steady-state and pre-steady-state kinetic evaluation of severe acute respiratory syndrome coronavirus (SARS-CoV) 3CLpro cysteine protease: development of an ion-pair model for catalysis (2008), Biochemistry, 47, 2617-2630.
[Hamill 2006] Hamill, P.; Hudson, D.; Kao, R.Y.; Chow, P.; Raj, M.; Xu, H.; Richer, M.J.; Jean, F. Development of a red-shifted fluorescence-based assay for SARS-coronavirus 3CL protease: identification of a novel class of anti-SARS agents from the tropical marine sponge Axinella corrugata (2006), Biol. Chem., 387, 1063-1074.
[Chen 2006a] Chen, L.; Li, J.; Luo, C.; Liu, H.; Xu, W.; Chen, G.; Liew, O.W.; Zhu, W.; Puah, C.M.; Shen, X.; Jiang, H. Binding interaction of quercetin-3-beta -galactoside and its synthetic derivatives with SARS-CoV 3CLpro: Structure-activity relationship studies reveal salient pharmacophore features (2006), Bioorg. Med. Chem., 14, 8295-8306.
[Ghosh 2007] Ghosh, A.K.; Xi, K.; Grum-Tokars, V.; Xu, X.; Ratia, K.; Fu, W.; Houser, K.V.; Baker, S.C.; Johnson, M.E.; Mesecar, A.D. Structure-based design, synthesis, and biological evaluation of peptidomimetic SARS-CoV 3CLpro inhibitors (2007), Bioorg. Med. Chem. Lett., 17, 5876-5880.
[Chang 2007] Chang, H.; Chou, C.; Chang, G. Reversible unfolding of the severe acute respiratory syndrome coronavirus main protease in guanidinium chloride (2007), Biophys. J., 92, 1374-1383.
[Wu 2006] Wu, C.; King, K.; Kuo, C.; Fang, J.; Wu, Y.; Ho, M.; Liao, C.; Shie, J.; Liang, P.; Wong, C. Stable benzotriazole esters as mechanism-based inactivators of the severe acute respiratory syndrome 3CL protease (2006), Chem. Biol., 13, 261-268.
[Shao 2007] Shao, Y.; Yang, W.; Peng, H.; Hsu, M.; Tsai, K.; Kuo, T.; Wang, A.H.; Liang, P.; Lin, C.; Yang, A.; Wong, C. Structure-based design and synthesis of highly potent SARS-CoV 3CL protease inhibitors (2007), Chembiochem, 8, 1654-1657.
[Lai 2006] Lai, L.; Han, X.; Chen, H.; Wei, P.; Huang, C.; Liu, S.; Fan, K.; Zhou, L.; Liu, Z.; Pei, J.; Liu, Y. Quaternary structure, substrate selectivity and inhibitor design for SARS 3C-like proteinase (2006), Curr. Pharm. Des., 12, 4555-4564.
[Liang 2006] Liang, P. Characterization and inhibition of SARS-coronavirus main protease (2006), Curr. Top. Med. Chem., 6, 361-376.
[Shi 2006] Shi, J.; Song, J. The catalysis of the SARS 3C-like protease is under extensive regulation by its extra domain (2006), FEBS J., 273, 1035-1045.
[Chen 2006b] Chen, H.; Wei, P.; Huang, C.; Tan, L.; Liu, Y.; Lai, L. Only one protomer is active in the dimer of SARS 3C-like proteinase (2006), J. Biol. Chem., 281, 13894-13898.
[Yang 2006] Yang, S.; Chen, S.; Hsu, M.; Wu, J.; Tseng, C.K.; Liu, Y.; Chen, H.; Kuo, C.; Wu, C.; Chang, L.; Chen, W.; Liao, S.; Chang, T.; Hung, H.; Shr, H.; Liu, C.; Huang, Y.; Chang, L.; Hsu, J.; Peters, C.J.; Wang, A.H.; Hsu, M. Synthesis, crystal structure, structure-activity relationships, and antiviral activity of a potent SARS coronavirus 3CL protease inhibitor (2006), J. Med. Chem., 49, 4971-4980.
[Lu 2006] Lu, I.; Mahindroo, N.; Liang, P.; Peng, Y.; Kuo, C.; Tsai, K.; Hsieh, H.; Chao, Y.; Wu, S. Structure-based drug design and structural biology study of novel nonpeptide inhibitors of severe acute respiratory syndrome coronavirus main protease (2006), J. Med. Chem., 49, 5154-5161.
[Wen 2007] Wen, C.; Kuo, Y.; Jan, J.; Liang, P.; Wang, S.; Liu, H.; Lee, C.; Chang, S.; Kuo, C.; Lee, S.; Hou, C.; Hsiao, P.; Chien, S.; Shyur, L.; Yang, N. Specific plant terpenoids and lignoids possess potent antiviral activities against severe acute respiratory syndrome coronavirus (2007), J. Med. Chem., 50, 4087-4095.
[Lee 2007] Lee, T.; Cherney, M.M.; Liu, J.; James, K.E.; Powers, J.C.; Eltis, L.D.; James, M.N. Crystal structures reveal an induced-fit binding of a substrate-like aza-peptide epoxide to SARS coronavirus main peptidase (2007), J. Mol. Biol., 366, 916-932.
[Yin 2007] Yin, J.; Niu, C.; Cherney, M.M.; Zhang, J.; Huitema, C.; Eltis, L.D.; Vederas, J.C.; James, M.N. A mechanistic view of enzyme inhibition and peptide hydrolysis in the active site of the SARS-CoV 3C-like peptidase (2007), J. Mol. Biol., 371, 1060-1074.
[Zheng 2007] Zheng, K.; Ma, G.; Zhou, J.; Min, Z.; Zhao, W.; Jiang, Y.; Yu, Q.; Feng, J. Insight into the activity of SARS main protease: molecular dynamics study of dimeric and monomeric form of enzyme (2007), Proteins Struct. Funct. Bioinform., 66, 467-479.
[Lin 2008] Lin, P.Y.; Chou, C.Y.; Chang, H.C.; Hsu, W.C.; Chang, G.G. Correlation between dissociation and catalysis of SARS-CoV main protease (2008), Arch. Biochem. Biophys., 472, 34-42.
[Fan 2004] Fan, K.; Wei, P.; Feng, Q.; Chen, S.; Huang, C.; Ma, L.; Lai, B.; Pei, J.; Liu, Y.; Chen, J.; Lai, L.J. Biosynthesis, purification, and substrate specificity of severe acute respiratory syndrome coronavirus 3C-like proteinase (2004), Biol. Chem., 279, 1637-1642.
[Zhang 2008] Zhang, J.; Huitema, C.; Niu, C.; Yin, J.; James, M.N.; Eltis, L.D.; Vederas, J.C. Aryl methylene ketones and fluorinated methylene ketones as reversible inhibitors for severe acute respiratory syndrome (SARS) 3C-like proteinase (2008), Bioorg. Chem., 36, 229-240.
[Mukherjee 2008] Mukherjee, P.; Desai, P.; Ross, L.; White, E.L.; Avery, M.A. Structure-based virtual screening against SARS-3CL(pro) to identify novel non-peptidic hits (2008), Bioorg. Med. Chem., 16, 4138-4149.
[Shao 2008] Shao, Y.M.; Yang, W.B.; Kuo, T.H.; Tsai, K.C.; Lin, C.H.; Yang, A.S.; Liang, P.H.; Wong, C.H. Design, synthesis, and evaluation of trifluoromethyl ketones as inhibitors of SARS-CoV 3CL protease (2008), Bioorg. Med. Chem., 16, 4652-4660.
[Akaji 2008] Akaji, K.; Konno, H.; Onozuka, M.; Makino, A.; Saito, H.; Nosaka, K. Evaluation of peptide-aldehyde inhibitors using R188I mutant of SARS 3CL protease as a proteolysis-resistant mutant (2008), Bioorg. Med. Chem., 16, 9400-9408.
[Ghosh 2008] Ghosh, A.K.; Gong, G.; Grum-Tokars, V.; Mulhearn, D.C.; Baker, S.C.; Coughlin, M.; Prabhakar, B.S.; Sleeman, K.; Johnson, M.E.; Mesecar, A.D. Design, synthesis and antiviral efficacy of a series of potent chloropyridyl ester-derived SARS-CoV 3CLpro inhibitors (2008), Bioorg. Med. Chem. Lett., 18, 5684-5688.
[Phakthanakanok 2009] Phakthanakanok, K.; Ratanakhanokchai, K.; Kyu, K.L.; Sompornpisut, P.; Watts, A.; Pinitglang, S. A computational analysis of SARS cysteine proteinase-octapeptide substrate interaction: implication for structure and active site binding mechanism (2009), BMC Bioinformatics, 10 Suppl 1, S48.
[Bacha 2008] Bacha, U.; Barrila, J.; Gabelli, S.B.; Kiso, Y.; Mario Amzel, L.; Freire, E. Development of broad-spectrum halomethyl ketone inhibitors against coronavirus main protease 3CL(pro) (2008), Chem. Biol. Drug Des., 72, 34-49.
[Kuo 2009a] Kuo, C.J.; Liu, H.G.; Lo, Y.K.; Seong, C.M.; Lee, K.I.; Jung, Y.S.; Liang, P.H. Individual and common inhibitors of coronavirus and picornavirus main proteases (2009), FEBS Lett., 583, 549-555.
[Lee 2009] Lee, C.C.; Kuo, C.J.; Ko, T.P.; Hsu, M.F.; Tsui, Y.C.; Chang, S.C.; Yang, S.; Chen, S.J.; Chen, H.C.; Hsu, M.C.; Shih, S.R.; Liang, P.H.; Wang, A.H. Structural basis of inhibition specificities of 3C and 3C-like proteases by zinc-coordinating and peptidomimetic Compounds (2009), J. Biol. Chem., 284, 7646-7655.
[Zhong 2008] Zhong, N.; Zhang, S.; Zou, P.; Chen, J.; Kang, X.; Li, Z.; Liang, C.; Jin, C.; Xia, B. Without its N-finger, the main protease of severe acute respiratory syndrome coronavirus can form a novel dimer through its C-terminal domain (2008), J. Virol., 82, 4227-4234.
[Shi 2008] Shi, J.; Sivaraman, J.; Song, J. Mechanism for controlling the dimer-monomer switch and coupling dimerization to catalysis of the severe acute respiratory syndrome coronavirus 3C-like protease (2008), J. Virol., 82, 4620-4629.
[Chu 2006] Chu, L.H.; Choy, W.Y.; Tsai, S.N.; Rao, Z.; Ngai, S.M. Rapid peptide-based screening on the substrate specificity of severe acute respiratory syndrome (SARS) coronavirus 3C-like protease by matrix-assisted laser desorption/ionization time-of-flight mass spectrometry (2006), Protein Sci., 15, 699-709.
[Zhong 2009] Zhong, N.; Zhang, S.; Xue, F.; Kang, X.; Zou, P.; Chen, J.; Liang, C.; Rao, Z.; Jin, C.; Lou, Z.; Xia, B. C-terminal domain of SARS-CoV main protease can form a 3D domain-swapped dimer (2009), Protein Sci., 18, 839-844.
[Regnier 2009] Regnier, T.; Sarma, D.; Hidaka, K.; Bacha, U.; Freire, E.; Hayashi, Y.; Kiso, Y. New developments for the design, synthesis and biological evaluation of potent SARS-CoV 3CL(pro) inhibitors (2009), Bioorg. Med. Chem. Lett., 19, 2722-2727.
[Ryu 2010] Ryu, Y.B.; Park, S.J.; Kim, Y.M.; Lee, J.Y.; Seo, W.D.; Chang, J.S.; Park, K.H.; Rho, M.C.; Lee, W.S. SARS-CoV 3CLpro inhibitory effects of quinone-methide triterpenes from Tripterygium regelii (2010), Bioorg. Med. Chem. Lett., 20, 1873-1876.
[Ramajayam 2010] Ramajayam, R.; Tan, K.P.; Liu, H.G.; Liang, P.H. Synthesis, docking studies, and evaluation of pyrimidines as inhibitors of SARS-CoV 3CL protease (2010), Bioorg. Med. Chem. Lett., 20, 3569-3572.
[Cheng 2010] Cheng, S.C.; Chang, G.G.; Chou, C.Y. Mutation of Glu-166 blocks the substrate-induced dimerization of SARS coronavirus main protease (2010), Biophys. J., 98, 1327-1336.
[Luo 2009] Luo, W.; Su, X.; Gong, S.; Qin, Y.; Liu, W.; Li, J.; Yu, H.; Xu, Q. Anti-SARS coronavirus 3C-like protease effects of Rheum palmatum L. extracts (2009), Biosci. Trends, 3, 124-126.
[Kuo 2009b] Kuo, C.J.; Shih, Y.P.; Kan, D.; Liang, P.H. Engineering a novel endopeptidase based on SARS 3CL(pro) (2009), Biotechniques, 47, 1029-1032.
[Li 2010] Li, C.; Qi, Y.; Teng, X.; Yang, Z.; Wei, P.; Zhang, C.; Tan, L.; Zhou, L.; Liu, Y.; Lai, L. Maturation mechanism of severe acute respiratory syndrome (SARS) coronavirus 3C-like proteinase (2010), J. Biol. Chem., 285, 28134-28140.
[Zhu 2011] Zhu, L.; George, S.; Schmidt, M.F.; Al-Gharabli, S.I.; Rademann, J.; Hilgenfeld, R. Peptide aldehyde inhibitors challenge the substrate specificity of the SARS-coronavirus main protease (2011), Antiviral Res., 92, 204-212.
[Barrila 2010] Barrila, J.; Gabelli, S.B.; Bacha, U.; Amzel, L.M.; Freire, E. Mutation of Asn28 disrupts the dimerization and enzymatic activity of SARS 3CLpro (2010), Biochemistry, 49, 4308-4317.
[Okamoto 2010] Okamoto, D.N.; Oliveira, L.C.; Kondo, M.Y.; Cezari, M.H.; Szeltner, Z.; Juhasz, T.; Juliano, M.A.; Polgar, L.; Juliano, L.; Gouvea, I.E. Increase of SARS-CoV 3CL peptidase activity due to macromolecular crowding effects in the milieu composition (2010), Biol. Chem., 391, 1461-1468.
[Nguyen 2011] Nguyen, T.T.; Ryu, H.J.; Lee, S.H.; Hwang, S.; Breton, V.; Rhee, J.H.; Kim, D. Virtual screening identification of novel severe acute respiratory syndrome 3C-like protease inhibitors and in vitro confirmation (2011), Bioorg. Med. Chem. Lett., 21, 3088-3091.
[Ahn 2010] Ahn, T.; Kuo, C.; Liu, H.; Ha, D.; Liang, P.; Jung, Y. Synthesis and evaluation of benzoquinolinone derivatives as SARS-CoV 3CL protease inhibitors (2010), Bull. Korean Chem. Soc., 31, 87-91.
[Akaji 2011] Akaji, K.; Konno, H.; Mitsui, H.; Teruya, K.; Shimamoto, Y.; Hattori, Y.; Ozaki, T.; Kusunoki, M.; Sanjoh, A. Structure-based design, synthesis, and evaluation of peptide-mimetic SARS 3CL protease inhibitors (2011), J. Med. Chem., 54, 7962-7973.
[Chuck 2010] Chuck, C.; Chong, L.; Chen, C.; Chow, H.; Wan, D.; Wong, K. Profiling of substrate specificity of SARS-CoV 3CLpro (2010), PLoS ONE, 5, e13197.
[Wu 2013] Wu, C.G.; Cheng, S.C.; Chen, S.C.; Li, J.Y.; Fang, Y.H.; Chen, Y.H.; Chou, C.Y. Mechanism for controlling the monomer-dimer conversion of SARS coronavirus main protease (2013), Acta Crystallogr. Sect. D, 69, 747-755.
[Paasche 2014] Paasche, A.; Zipper, A.; Schaefer, S.; Ziebuhr, J.; Schirmeister, T.; Engels, B. Evidence for substrate binding-induced zwitterion formation in the catalytic Cys-His dyad of the SARS-CoV main protease (2014), Biochemistry, 53, 5930-5946.
[Turlington 2013] Turlington, M.; Chun, A.; Tomar, S.; Eggler, A.; Grum-Tokars, V.; Jacobs, J.; Daniels, J.S.; Dawson, E.; Saldanha, A.; Chase, P.; Baez-Santos, Y.M.; Lindsley, C.W.; Hodder, P.; Mesecar, A.D.; Stauffer, S.R. Discovery of N-(benzo[1,2,3]triazol-1-yl)-N-(benzyl)acetamidophenyl carboxamides as severe acute respiratory syndrome coronavirus (SARS-CoV) 3CLpro inhibitors: identification of ML300 and noncovalent nanomolar inhibitors with an induced-fit binding (2013), Bioorg. Med. Chem. Lett., 23, 6172-6177.
[Thanigaimalai 2013a] Thanigaimalai, P.; Konno, S.; Yamamoto, T.; Koiwai, Y.; Taguchi, A.; Takayama, K.; Yakushiji, F.; Akaji, K.; Kiso, Y.; Kawasaki, Y.; Chen, S.E.; Naser-Tavakolian, A.; Schoen, A.; Freire, E.; Hayashi, Y. Design, synthesis, and biological evaluation of novel dipeptide-type SARS-CoV 3CL protease inhibitors: structure-activity relationship study (2013), Eur. J. Med. Chem., 65, 436-447.
[Thanigaimalai 2013b] Thanigaimalai, P.; Konno, S.; Yamamoto, T.; Koiwai, Y.; Taguchi, A.; Takayama, K.; Yakushiji, F.; Akaji, K.; Chen, S.E.; Naser-Tavakolian, A.; Schoen, A.; Freire, E.; Hayashi, Y. Development of potent dipeptide-type SARS-CoV 3CL protease inhibitors with novel P3 scaffolds: design, synthesis, biological evaluation, and docking studies (2013), Eur. J. Med. Chem., 68, 372-384.
[Muramatsu 2013] Muramatsu, T.; Kim, Y.T.; Nishii, W.; Terada, T.; Shirouzu, M.; Yokoyama, S. Autoprocessing mechanism of severe acute respiratory syndrome coronavirus 3C-like protease (SARS-CoV 3CLpro) from its polyproteins (2013), FEBS J., 280, 2002-2013.
[Krichel 2020] Krichel, B.; Falke, S.; Hilgenfeld, R.; Redecke, L.; Uetrecht, C. Processing of the SARS-CoV pp1a/ab nsp7-10 region (2020), Biochem. J., 477, 1009-1019 .
[Shimamoto 2015] Shimamoto, Y.; Hattori, Y.; Kobayashi, K.; Teruya, K.; Sanjoh, A.; Nakagawa, A.; Yamashita, E.; Akaji, K. Fused-ring structure of decahydroisoquinoline as a novel scaffold for SARS 3CL protease inhibitor (2015), Bioorg. Med. Chem., 23, 876-890 .
[Ohnishi 2019] Ohnishi, K.; Hattori, Y.; Kobayashi, K.; Akaji, K. Evaluation of a non-prime site substituent and warheads combined with a decahydroisoquinolin scaffold as a SARS 3CL protease inhibitor (2019), Bioorg. Med. Chem., 27, 425-435 .
[Yoshizawa 2020] Yoshizawa, S.I.; Hattori, Y.; Kobayashi, K.; Akaji, K. Evaluation of an octahydroisochromene scaffold used as a novel SARS 3CL protease inhibitor (2020), Bioorg. Med. Chem., 28, 115273 .
[Teruya 2016] Teruya, K.; Hattori, Y.; Shimamoto, Y.; Kobayashi, K.; Sanjoh, A.; Nakagawa, A.; Yamashita, E.; Akaji, K. Structural basis for the development of SARS 3CL protease inhibitors from a peptide mimic to an aza-decaline scaffold (2016), Biopolymers, 106, 391-403 .
[Morse 2020] Morse, J.; Lalonde, T.; Xu, S.; Liu, W. Learning from the Past Possible urgent prevention and treatment options for severe acute respiratory infections caused by 2019-nCoV (2020), ChemBioChem, 21, 730-738 .
[Jo 2020] Jo, S.; Kim, S.; Shin, D.H.; Kim, M.S. Inhibition of SARS-CoV 3CL protease by flavonoids (2020), J. Enzyme Inhib. Med. Chem., 35, 145-151 .
[Muramatsu 2016] Muramatsu, T.; Takemoto, C.; Kim, Y.T.; Wang, H.; Nishii, W.; Terada, T.; Shirouzu, M.; Yokoyama, S. SARS-CoV 3CL protease cleaves its C-terminal autoprocessing site by novel subsite cooperativity (2016), Proc. Natl. Acad. Sci. USA, 113, 12997-13002 .
[Lim 2019] Lim, L.; Gupta, G.; Roy, A.; Kang, J.; Srivastava, S.; Shi, J.; Song, J. Structurally- and dynamically-driven allostery of the chymotrypsin-like proteases of SARS, Dengue and Zika viruses (2019), Prog. Biophys. Mol. Biol., 143, 52-66 .
[Zhang 2020] Zhang, L.; Lin, D.; Sun, X.; Curth, U.; Drosten, C.; Sauerhering, L.; Becker, S.; Rox, K.; Hilgenfeld, R. Crystal structure of SARS-CoV-2 main protease provides a basis for design of improved alpha-ketoamide inhibitors (2020), Science, 368, 409-412.